Reaction: UDP (MNXM1102128) + Thyroxine glucuronide (MNXM18963) = UDP-alpha-D-glucuronate (MNXM1104890) + L-thyroxine (MNXM726865)
Mass and charge balanced.
Compounds:
- UDP (MNXM1102128; chebi:58223), C9H11N2O12P2, charge -3, SMILES O=C1C=CN([C@@H]2O[C@H](COP(=O)([O-])OP(=O)([O-])[O-])[C@@H](O)[C@H]2O)C(=O)N1
- Thyroxine glucuronide (MNXM18963; chebi:193940), C21H19I4NO10, charge 0, SMILES N[C@@H](CC1=CC(I)=C(OC2=CC(I)=C(OC3O[C@H](C(=O)O)[C@@H](O)[C@H](O)[C@H]3O)C(I)=C2)C(I)=C1)C(=O)O
- UDP-alpha-D-glucuronate (MNXM1104890; chebi:58052), C15H19N2O18P2, charge -3, SMILES O=C1C=CN([C@@H]2O[C@H](COP(=O)([O-])OP(=O)([O-])O[C@H]3O[C@H](C(=O)[O-])[C@@H](O)[C@H](O)[C@H]3O)[C@@H](O)[C@H]2O)C(=O)N1
- L-thyroxine (MNXM726865; chebi:58448), C15H11I4NO4, charge 0, SMILES [NH3+][C@@H](CC1=CC(I)=C(OC2=CC(I)=C(O)C(I)=C2)C(I)=C1)C(=O)[O-]

The same reaction in each source database:
- MetaCyc: UDP-alpha-D-glucuronate + L-thyroxine => L-thyroxine phenolic beta-D-glucuronide + UDP + H+
- ModelSEED: UDPglucuronate + 3,3',5,5'-tetraiodo-L-thyronine = UDP + L-thyroxine phenolic beta-D-glucuronide

Names: RXN-10606.c; glucuronosyltransferase
EC numbers: 2.4.1.17 (glucuronosyltransferase)
Source identifiers: MetaCyc RXN-10606, ModelSEED rxn20964
MetaNetX MNXR116405
